Organism: Alcanivorax borkumensis (strain ATCC 700651 / DSM 11573 / NCIMB 13689 / SK2)

Member: Malonyl-[acyl-carrier protein] O-methyltransferase, gene bioC (ABO_2217), UniProt Q0VMD3, EC 2.1.1.197
  malonyl-[ACP] + S-adenosyl-L-methionine = malonyl-[ACP] methyl ester + S-adenosyl-L-homocysteine [RHEA:17105]
  Evidence for the pathway: by sequence model
Member: 8-amino-7-oxononanoate synthase, gene bioF (ABO_2219), UniProt Q0VMD1, EC 2.3.1.47
  6-carboxyhexanoyl-[ACP] + L-alanine + H(+) = (8S)-8-amino-7-oxononanoate + holo-[ACP] + CO2 [RHEA:42288]
  Cofactors: pyridoxal 5'-phosphate
  Evidence for the pathway: by sequence model

Sub-pathway: biotin from 7,8-diaminononanoate
Step 2 of 2: Biotin synthase, gene bioB (ABO_2220), UniProt Q0VMD0, EC 2.8.1.6
  (4R,5S)-dethiobiotin + (sulfur carrier)-SH + 2 reduced [2Fe-2S]-[ferredoxin] + 2 S-adenosyl-L-methionine = (sulfur carrier)-H + biotin + 2 5'-deoxyadenosine + 2 L-methionine + 2 oxidized [2Fe-2S]-[ferredoxin] [RHEA:22060]
  Cofactors: [4Fe-4S] cluster, [2Fe-2S] cluster
  Function: Catalyzes the conversion of dethiobiotin (DTB) to biotin by the insertion of a sulfur atom into dethiobiotin via a radical-based mechanism.
  Evidence for the pathway: by sequence model

Pathway: biotin biosynthesis (cofactor biosynthesis) in Alcanivorax borkumensis (strain ATCC 700651 / DSM 11573 / NCIMB 13689 / SK2).
